50S-Ribo-protein-L16-Hydroxylarginine (cpd36219) in ModelSEED biochemistry

formula C6H14N4O2R2, charge 2; SMILES *[NH2+][C@H](C(*)=O)[C@H](O)CC[NH+]=C(N)N

Synonyms: (3R)-3-hydroxy-L-arginine residue; a [50S ribosomal subunit protein L16]-(2S,3R)-3-hydroxyarginine81; a [50S ribosomal subunit protein L16]-(3R)-3-hydroxy-L-arginine81; a [protein]-(3R)-3-hydroxy-L-arginine

MetaCyc 50S-Ribo-protein-L16-Hydroxylarginine, Protein-3-Hydroxy-L-Arginines; ChEBI 78294

Formed in:
- O2 + 2-Oxoglutarate + Cytochrome-c-arginines <=> CO2 + Succinate + 50S-Ribo-protein-L16-Hydroxylarginine (rxn45593, EC 1.14.11.47)
- O2 + 2-Oxoglutarate + Protein-L-Arginines <=> CO2 + Succinate + 50S-Ribo-protein-L16-Hydroxylarginine (rxn57182)